Curated chemical-gene interactions, Comparative Toxicogenomics Database
Organism: Oncorhynchus mykiss

The compound results in decreased activity of protein:
- CYP19A1, CYP19A2 (PMID 17081805)

Compound: Methylmercury Compounds (MeSH D008767)
